galactolipid galactosyltransferase
EC 2.4.1.184
Class: Transferases > Glycosyltransferases > Hexosyltransferases
Systematic name: 1,2-diacyl-3-O-(beta-D-galactosyl)-sn-glycerol:1,2-diacyl-3-O-(beta-D-galactosyl)-sn-glycerol beta-D-galactosyltransferase
Also called: galactolipid-galactolipid galactosyltransferase; galactolipid:galactolipid galactosyltransferase; interlipid galactosyltransferase; GGGT; DGDG synthase (ambiguous); digalactosyldiacylglycerol synthase (ambiguous); 3-(beta-D-galactosyl)-1,2-diacyl-sn-glycerol:mono-3-(beta-D-galactosyl)-1,2-diacyl-sn-glycerol beta-D-galactosyltransferase; 3-(beta-D-galactosyl)-1,2-diacyl-sn-glycerol:3-(beta-D-galactosyl)-1,2-diacyl-sn-glycerol beta-D-galactosyltransferase; SFR2 (gene name)

Reaction
2 a 1,2-diacyl-3-O-(beta-D-galactosyl)-sn-glycerol = a 1,2-diacyl-3-O-[beta-D-galactosyl-(1->6)-beta-D-galactosyl]-sn-glycerol + a 1,2-diacyl-sn-glycerol

Reactions in KEGG
2 1,2-Diacyl-3-beta-D-galactosyl-sn-glycerol <=> 1,2-Diacyl-3-O-[beta-D-galactosyl-(1->6)-beta-D-galactosyl]-sn-glycerol + 1,2-Diacyl-sn-glycerol (R04472)

Substrates
1,2-diacyl-3-O-(beta-D-galactosyl)-sn-glycerol

Products
1,2-diacyl-3-O-[beta-D-galactosyl-(1->6)-beta-D-galactosyl]-sn-glycerol; 1,2-diacyl-sn-glycerol

Pathways
Glycerolipid metabolism (map00561)
Metabolic pathways (map01100)

Comment
The enzyme converts monogalactosyldiacylglycerol to digalactosyldiacylglycerol, trigalactosyldiacylglycerol and tetragalactosyldiacylglycerol. All residues are connected by beta linkages. The activity is localized to chloroplast envelope membranes, but it does not contribute to net galactolipid synthesis in plants, which is performed by EC 2.4.1.46, monogalactosyldiacylglycerol synthase, and EC 2.4.1.241, digalactosyldiacylglycerol synthase. Note that the beta,beta-digalactosyldiacylglycerol formed by this enzyme is different from the more common alpha,beta-digalactosyldiacylglycerol formed by EC 2.4.1.241. The enzyme provides an important mechanism for the stabilization of the chloroplast membranes during freezing and drought stress.

Orthologs
galactolipid galactosyltransferase (SFR2, K21362): Arabidopsis SFR2

History
EC 2.4.1.184 created 1990, modified 2005, modified 2015

References
Dorne A-J et al. The galactolipid-galactolipid galactosyltransferase is located on the outer surface of the outer-membrane of the chloroplast envelope. FEBS Lett 145:30-34 (1982)
Heemskerk JWM et al. Localization of galactolipid:galactolipid galactosyltransferase and acyltransferase in outer envelope membrane of spinach chloroplasts. Biochim Biophys Acta 877:281-289 (1986)
Heemskerk JWM et al. UDPgalactose-independent synthesis of monogalactosyldiacylglycerol. An enzymatic activity of the spinach chloroplast envelope. Biochim Biophys Acta 961:38-47 (1988)
Kelly AA et al. Disruption of the two digalactosyldiacylglycerol synthase genes DGD1 and DGD2 in Arabidopsis reveals the existence of an additional enzyme of galactolipid synthesis. Plant Cell 15:2694-706 (2003) PMID:14600212
Benning C and Ohta H. Three enzyme systems for galactoglycerolipid biosynthesis are coordinately regulated in plants. J Biol Chem 280:2397-400 (2005) PMID:15590685
Fourrier N et al. A role for SENSITIVE TO FREEZING2 in protecting chloroplasts against freeze-induced damage in Arabidopsis. Plant J 55:734-45 (2008) PMID:18466306
Moellering ER et al. Freezing tolerance in plants requires lipid remodeling at the outer chloroplast membrane. Science 330:226-8 (2010) PMID:20798281
